MNXR120931: reaction in the MetaNetX namespace

Reaction: 5'-deoxyadenosine (MNXM1103313) + 12-ethyl-71-hydroxy-8-propylbacteriochlorophyllide c (MNXM163641) + H(+) (MNXM1) + L-methionine (MNXM738804) = S-adenosyl-L-methionine (MNXM1363767) + 12-ethyl-8-propylbacteriochlorophyllide c (MNXM163643) + H2O (WATER)
Mass and charge balanced.
Compounds:
- 5'-deoxyadenosine (MNXM1103313; chebi:17319), C10H13N5O3, charge 0, SMILES C[C@H]1O[C@@H](N2C=NC3=C2N=CN=C3N)[C@H](O)[C@@H]1O
- 12-ethyl-71-hydroxy-8-propylbacteriochlorophyllide c (MNXM163641; metacycM:CPD-18877), C36H38MgN4O5, charge -2, SMILES CCCC1=C(CO)C2=CC3=C(C(C)O)C(C)=C4C(C)=C5[C@@H](C)[C@H](CCC(=O)[O-])C6=N5~[Mg]5(N7C(=CC1=N2~5)C(CC)=C1C(=O)[CH-]C6=C17)N34
- H(+) (MNXM1; mnx:PROTON), H, charge 1, SMILES [H+]
- L-methionine (MNXM738804; chebi:57844), C5H11NO2S, charge 0, SMILES CSCC[C@H]([NH3+])C(=O)[O-]
- S-adenosyl-L-methionine (MNXM1363767; chebi:59789), C15H23N6O5S, charge 1, SMILES C[S+](CC[C@H]([NH3+])C(=O)[O-])C[C@H]1O[C@@H](N2C=NC3=C2N=CN=C3N)[C@H](O)[C@@H]1O
- 12-ethyl-8-propylbacteriochlorophyllide c (MNXM163643; metacycM:CPD-18861), C36H38MgN4O4, charge -2, SMILES CCCC1=C(C)C2=CC3=C([C@@H](C)O)C(C)=C4C(C)=C5[C@@H](C)[C@H](CCC(=O)[O-])C6=N5~[Mg]5(N7C(=CC1=N2~5)C(CC)=C1C(=O)[CH-]C6=C17)N34
- H2O (WATER; mnx:WATER), H2O, charge 0, SMILES [H]O[H]

The same reaction in each source database:
- MetaCyc RXN-17459: S-adenosyl-L-methionine + 12-ethyl-8-propylbacteriochlorophyllide c + H2O => 12-ethyl-71-hydroxy-8-propylbacteriochlorophyllide c + 5'-deoxyadenosine + L-methionine + H+
